SynGO synapse annotation of Rpl18a
Organism: Rattus norvegicus
Type: Gene Ontology causal activity model
Rationale: PSD fractions were prepared from rat forebrains and cerebellums and subjected to mass spectrometry. 13/11/2017 Pim - Proteins are compared as ratio's between forebrain and cerebellum abundance implying expression in both brain area's.. Experimental description: Subspecies, age or other: not specified.
Gene products: Rpl18a

Annotated activities:
1. activity of Rpl18a [PMID 16507876]
   occurs in: postsynaptic density (part of cerebellum) [PMID 16507876]
2. activity of Rpl18a [PMID 16507876]
   occurs in: postsynaptic density (part of forebrain) [PMID 16507876]